SPMIP7 (Homo sapiens): relations recorded in Comparative Toxicogenomics Database

SPMIP7 is affected by Arsenic [PMID 25304211]; valproic acid [PMID 29154799].